# YgbI regulon

Organism: Escherichia coli K-12 MG1655
Source: RegulonDB 14.5
Regulator type: transcription factor
Targets: 2 genes (0 activated, 2 repressed, 0 both)
Site symmetry: inverted-repeat
Sequences: binding site in capitals, flanks in lower case

Regulated transcription units and genes:
- ygbJK: ygbJ, putative L-threonate dehydrogenase; ygbK, putative 3-oxo-tetronate kinase YgbK
    repressor, site tatttgcctgCGAAACGTGCGCGGCGCAACTAACGCTTAGTtcacataaaa at -133.0 from the first gene; weak evidence (chip-exo evidence used in manual assertion; high-throughput rna-seq evidence). PMID 34428301

Encoded by: ygbI
Also called: YgbI
Active forms: YgbI
